Organism: Leptospira interrogans serogroup Icterohaemorrhagiae serovar Lai (strain 56601)

Sub-pathway: biotin from 7,8-diaminononanoate
Step 1 of 2: ATP-dependent dethiobiotin synthetase BioD, gene bioD (LA_2141), UniProt Q8F4A0, EC 6.3.3.3
  (7R,8S)-7,8-diammoniononanoate + CO2 + ATP = (4R,5S)-dethiobiotin + ADP + phosphate + 3 H(+) [RHEA:15805]
  Cofactors: Mg(2+)
  Location: Cytoplasm
  Function: Catalyzes a mechanistically unusual reaction, the ATP-dependent insertion of CO2 between the N7 and N8 nitrogen atoms of 7,8-diaminopelargonic acid (DAPA, also called 7,8-diammoniononanoate) to form a ureido ring.
  Evidence for the pathway: by sequence model
Step 2 of 2: Biotin synthase, gene bioB (LA_2143), UniProt Q8F498, EC 2.8.1.6
  (4R,5S)-dethiobiotin + (sulfur carrier)-SH + 2 reduced [2Fe-2S]-[ferredoxin] + 2 S-adenosyl-L-methionine = (sulfur carrier)-H + biotin + 2 5'-deoxyadenosine + 2 L-methionine + 2 oxidized [2Fe-2S]-[ferredoxin] [RHEA:22060]
  Cofactors: [4Fe-4S] cluster, [2Fe-2S] cluster
  Evidence for the pathway: by sequence model

Pathway: biotin biosynthesis (cofactor biosynthesis) in Leptospira interrogans serogroup Icterohaemorrhagiae serovar Lai (strain 56601).
